MNXR113256: R09855

Reaction: N-Demethyl-desepoxyansamitocin P-3 = N-Demethylansamitocin P-3
Not balanced or not checked.

The same reaction in each source database:
- KEGG R09855: N-Demethyl-desepoxyansamitocin P-3 <=> N-Demethylansamitocin P-3
- ModelSEED rxn16696 (R09855): N-Demethyl-desepoxyansamitocin P-3 = N-Demethylansamitocin P-3
